Lcn5, lipocalin 5 (Mus musculus)
================================

Lipid-related gene in the LIPID MAPS Proteome Database (LMP006578). Gene ID 13863. UniProt A2AJB7.

Synonyms: E-RABP; Erabp; MEP10
Map Location: 2 2
Summary: This gene encodes a small secreted protein that is expressed in the epididymis and binds retinoic acid. The precursor protein is processed into both a longer major form and a shorter minor form. Alternatively spliced transcript variants encoding multiple isoforms have been observed for this gene. [provided by RefSeq, Jan 2013]
Function: Associates with spermatozoa in the epididymal fluid but does not bind tightly to them. Binds both all-trans and 13-cis retinoic acid. May act as a retinoid carrier protein which is required for epididymal function and/or sperm maturation.
Induction: Down-regulated to 11% of control levels 5 days after castration and is not detectable by 20 days (at protein level). Levels are partially restored by subsequent testosterone treatment.
Ptm: 2 different forms with differently processed N-termini exist.
Similarity: Belongs to the calycin superfamily. Lipocalin family.
Subcellular Location: Secreted {ECO:0000269 PubMed:1591332, ECO:0000269 PubMed:2393684}. Note=Synthesized by the mid and distal caput of the epididymis and secreted into the epididymal lumen.
Tissue Specificity: Epididymal fluid of the caudal and corpus regions (at protein level).
GO function: retinoid binding (TAS); small molecule binding (IEA); transporter activity (IEA)
GO process: retinoic acid metabolic process (TAS)
GO component: extracellular space (TAS)
Domains: Calycin; Calycin-like; Lipocalin; Lipocalin family conserved site; Lipocalin/cytosolic fatty-acid binding domain; Prostaglandin D synthase